One subsystem of iCstr1054FB23 (BioModels MODEL2304270001), a genome-scale metabolic model of Corynebacterium striatum: 202 reactions and 216 genes (part 1 of 2).

reaction | equation | compartment | EC | gene rule | PMID
L-aminoadipate-semialdehyde dehydrogenase (NADH) | L 2 Aminoadipate 6 semialdehyde + H2O + NAD+ => L 2 Aminoadipate + 2 H+ + NADH | default | 1.2.1.31 | I6I11_12775 | -
2 aminoadipate transaminase | 2 Oxoadipate + L-Glutamate <=> L 2 Aminoadipate + 2-Oxoglutarate | default | 2.6.1.39 | I6I11_10105 | -
Acetylornithine transaminase | N2-Acetyl-L-ornithine + 2-Oxoglutarate <=> N-Acetyl-L-glutamate 5-semialdehyde + L-Glutamate | default | 2.6.1.11 | I6I11_02840 | -
N-acetyl-g-glutamyl-phosphate reductase | N-Acetyl-L-glutamate 5-semialdehyde + NADP+ + Phosphate <=> N-Acetyl-L-glutamyl 5-phosphate + H+ + NADPH | default | 1.2.1.38 | I6I11_02855 | -
N-acetylglutamate synthase | Acetyl-CoA + L-Glutamate => N-Acetyl-L-glutamate + CoA + H+ | default | 2.3.1.1 | - | -
Acetylglutamate kinase | N-Acetyl-L-glutamate + ATP => N-Acetyl-L-glutamyl 5-phosphate + ADP | default | 2.7.2.8 | I6I11_02845 | -
Aspartate transaminase | 2-Oxoglutarate + L-Aspartate <=> L-Glutamate + Oxaloacetate | default | 2.6.1.1 | I6I11_07460 or I6I11_12780 | -
Glutamate 5-kinase | ATP + L-Glutamate => ADP + L-Glutamate 5-phosphate | default | 2.7.2.11 | I6I11_05745 | -
Glutamate-5-semialdehyde dehydrogenase | L-Glutamate 5-phosphate + H+ + NADPH => L-Glutamate 5-semialdehyde + NADP+ + Phosphate | default | 1.2.1.41 | I6I11_05705 | -
L-glutamate 5-semialdehyde dehydratase (spontaneous) | L-Glutamate 5-semialdehyde => 1-Pyrroline-5-carboxylate + H2O + H+ | default | - | none (spontaneous) | -
Pyrroline-5-carboxylate reductase | 1-Pyrroline-5-carboxylate + 2 H+ + NADPH => NADP+ + L-Proline | default | 1.5.1.2 | I6I11_10900 | -
Ornithine cyclodeaminase | L-Ornithine <=> Ammonium + L-Proline | default | 4.3.1.12 | I6I11_12820 | -
Proline dehydrogenase | FAD + L-Proline => 1-Pyrroline-5-carboxylate + FADH2 + 3 H+ | default | 1.5.-.-, 1.5.99.8 | I6I11_07395 | -
Pyrroline-5-carboxylate reductase(nadh) | 1-Pyrroline-5-carboxylate + 2 H+ + NADH => NAD+ + L-Proline | default | 1.5.1.2, 1.5.99.8 | I6I11_10900 | -
Glutamyl-tRNA synthetase | ATP + L-Glutamate + TRNA (Glu) => AMP + L-Glutamyl-tRNA(Glu) + Diphosphate | default | 6.1.1.17, 6.1.1.24 | I6I11_10055 or I6I11_01920 | -
Glutamyl-tRNA reductase | L-Glutamyl-tRNA(Glu) + H+ + NADPH => L-Glutamate 1-semialdehyde + NADP+ + TRNA (Glu) | default | 1.2.1.70 | I6I11_10925 | -
Glutamate-1-semialdehyde aminotransferase | L-Glutamate 1-semialdehyde <=> 5-Amino-4-oxopentanoate | default | 5.4.3.8 | I6I11_11010 | -
Porphobilinogen synthase | 2 5-Amino-4-oxopentanoate => 2 H2O + H+ + Porphobilinogen | default | 4.2.1.24 | I6I11_10940 | -
Hydroxymethylbilane synthase | H2O + 4 Porphobilinogen => Hydroxymethylbilane + 4 Ammonium | default | 2.5.1.61, 4.3.1.8 | I6I11_10930 | -
Uroporphyrinogen-III synthase | Hydroxymethylbilane => H2O + Uroporphyrinogen III | default | 4.2.1.75 | I6I11_10935 | -
Uroporphyrinogen methyltransferase | 2 S-Adenosyl-L-methionine + Uroporphyrinogen III => 2 S-Adenosyl-L-homocysteine + Dihydrosirohydrochlorin + H+ | default | 2.1.1.107 | I6I11_12970 | -
Sirohydrochlorin dehydrogenase (NAD) | Dihydrosirohydrochlorin + NAD+ => 2 H+ + NADH + Sirohydrochlorin | default | 1.3.1.76 | I6I11_12970 | -
Sirohydrochlorin ferrochelatase | Fe2+ + Sirohydrochlorin => 2 H+ + Siroheme C42H36FeN4O16 | default | 4.99.1.4 | I6I11_12960 or I6I11_12970 | -
Uroporphyrinogen decarboxylase (uroporphyrinogen III) | 4 H+ + Uroporphyrinogen III => 4 CO2 + Coproporphyrinogen III | default | 4.1.1.37 | I6I11_10955 | -
Coproporphyrinogen oxidase (O2 required) | Coproporphyrinogen III + 2 H+ + O2 => 2 CO2 + 2 H2O + Protoporphyrinogen IX | default | 1.3.3.3 | I6I11_05455 | -
Oxygen Independent coproporphyrinogen-III oxidase | 2 S-Adenosyl-L-methionine + Coproporphyrinogen III => 2 CO2 + 2 5'-Deoxyadenosine + 2 L-Methionine + Protoporphyrinogen IX | default | 1.3.98.3, 1.3.99.22 | I6I11_05455 | -
Methionine adenosyltransferase | ATP + H2O + L-Methionine => S-Adenosyl-L-methionine + Phosphate + Diphosphate | default | 2.5.1.6 | I6I11_02115 | -
Homocysteine S-methyltransferase | S-Adenosyl-L-methionine + L-Homocysteine => S-Adenosyl-L-homocysteine + H+ + L-Methionine | default | 2.1.1.10 | I6I11_12570 or I6I11_04710 | -
Histidinol-phosphate transaminase | L-Glutamate + 3-(Imidazol-4-yl)-2-oxopropyl phosphate => 2-Oxoglutarate + L-Histidinol phosphate | default | 2.6.1.9 | I6I11_09870 or I6I11_04475 | -
Isoleucine transaminase | 2-Oxoglutarate + L-Isoleucine <=> (S)-3-Methyl-2-oxopentanoate + L-Glutamate | default | 2.6.1.42 | I6I11_04855 | -
Leucine transaminase | 2-Oxoglutarate + L-Leucine <=> 4-Methyl-2-oxopentanoate + L-Glutamate | default | 2.6.1.42, 2.6.1.6, 2.6.1.67 | I6I11_04855 | -
Phenylalanine transaminase | 2-Oxoglutarate + L-Phenylalanine <=> L-Glutamate + Phenylpyruvate | default | 2.6.1.1, 2.6.1.5, 2.6.1.57, 2.6.1.9 | I6I11_07460 or I6I11_12095 or I6I11_12780 | -
Phosphoserine transaminase | 3-Phosphohydroxypyruvate + L-Glutamate => 2-Oxoglutarate + O-Phospho-L-serine | default | 2.6.1.52 | I6I11_13410 | -
2-succinyl-5-enolpyruvyl-6-hydroxy-3-cyclohexene-1-carboxylate synthase | 2-Oxoglutarate + H+ + Isochorismate => 2-succinyl-5-enolpyruvyl-6-hydroxy-3-cyclohexene-1-carboxylate + CO2 | default | 2.2.1.9 | I6I11_11140 | -
2-succinyl-6-hydroxy-2,4-cyclohexadiene 1-carboxylate synthase | 2-succinyl-5-enolpyruvyl-6-hydroxy-3-cyclohexene-1-carboxylate => 2-Succinyl-6-hydroxy-2,4-cyclohexadiene-1-carboxylate + Pyruvate | default | 4.2.99.20 | I6I11_11140 | -
O-succinylbenzoate-CoA synthase | 2-Succinyl-6-hydroxy-2,4-cyclohexadiene-1-carboxylate => H2O + O-Succinylbenzoate | default | 4.2.1.113 | - | -
O-succinylbenzoate-CoA ligase | ATP + CoA + O-Succinylbenzoate => AMP + Diphosphate + O-Succinylbenzoyl-CoA | default | 6.2.1.26 | I6I11_11080 and I6I11_11125 | -
2-aceto-2-hydroxybutanoate synthase | 2-Oxobutanoate + H+ + Pyruvate => (S)-2-Aceto-2-hydroxybutanoate + CO2 | default | 2.2.1.6 | I6I11_12895 or I6I11_01720 or I6I11_01725 | -
Acetolactate synthase | H+ + 2 Pyruvate => (S)-2-Acetolactate + CO2 | default | 2.2.1.6 | I6I11_12895 or (I6I11_01720 and I6I11_01725) | -
Acetolactate decarboxylase | (S)-2-Acetolactate + H+ => R Acetoin + CO2 | default | 4.1.1.5 | I6I11_12455 | -
1-deoxy-D-xylulose 5-phosphate synthase | Glyceraldehyde 3-phosphate + H+ + Pyruvate => CO2 + 1-deoxy-D-xylulose 5-phosphate | default | 2.2.1.7 | I6I11_03350 | -
1-deoxy-D-xylulose reductoisomerase | 1-deoxy-D-xylulose 5-phosphate + H+ + NADPH => 2-C-methyl-D-erythritol 4-phosphate + NADP+ | default | 1.1.1.267 | I6I11_04115 | -
2-C-methyl-D-erythritol 4-phosphate cytidylyltransferase | 2-C-methyl-D-erythritol 4-phosphate + CTP + H+ => 4-(cytidine 5'-diphospho)-2-C-methyl-D-erythritol + Diphosphate | default | 2.7.7.60 | I6I11_06900 | -
4-(cytidine 5'-diphospho)-2-C-methyl-D-erythritol kinase | 4-(cytidine 5'-diphospho)-2-C-methyl-D-erythritol + ATP => 2-phospho-4-(cytidine 5'-diphospho)-2-C-methyl-D-erythritol + ADP + H+ | default | 2.7.1.148 | I6I11_00235 | -
2-C-methyl-D-erythritol 2,4-cyclodiphosphate synthase | 2-phospho-4-(cytidine 5'-diphospho)-2-C-methyl-D-erythritol => 2-C-methyl-D-erythritol 2,4-cyclodiphosphate + CMP | default | 4.6.1.12 | I6I11_06895 | -
L-lactate dehydrogenase | L-Lactate + NAD+ <=> H+ + NADH + Pyruvate | default | 1.1.1.27 | I6I11_08230 | -
Pyruvate dehydrogenase | CoA + NAD+ + Pyruvate => Acetyl-CoA + CO2 + NADH | default | 1.2.1.51, 1.2.4.1, 1.8.1.4, 2.3.1.12 | (I6I11_04870 and I6I11_05115) or (I6I11_10550 and I6I11_04870 and I6I11_05115) | -
Acetyl-CoA C-acetyltransferase | 2 Acetyl-CoA <=> Acetoacetyl-CoA + CoA | default | 2.3.1.9 | I6I11_08690 or I6I11_12565 or I6I11_00340 | -
3-hydroxyacyl-CoA dehydrogenase (acetoacetyl-CoA) | Acetoacetyl-CoA + H+ + NADH <=> (S)-3-Hydroxybutanoyl-CoA + NAD+ | default | 1.1.1.35 | I6I11_08700 or I6I11_00375 | -
3-hydroxyacyl-CoA dehydratase (3-hydroxybutanoyl-CoA) | (S)-3-Hydroxybutanoyl-CoA <=> Crotonoyl-CoA + H2O | default | 4.2.1.150, 4.2.1.17, 4.2.1.55 | I6I11_08685 or I6I11_08695 or I6I11_00350 | -
3-hydroxyacyl-CoA dehydrogenase (acetoacetyl-CoA) | (S)-3-Hydroxybutanoyl-CoA + NAD+ => Acetoacetyl-CoA + H+ + NADH | default | 1.1.1.35 | I6I11_08700 or I6I11_00375 | -
Acetyl-CoA carboxylase | Acetyl-CoA + ATP + Bicarbonate => ADP + H+ + Malonyl CoA + Phosphate | default | 6.4.1.2 | I6I11_12325 or I6I11_12590 | -
Citrate synthase | Acetyl-CoA + H2O + Oxaloacetate => Citrate + CoA + H+ | default | 2.3.3.1, 2.3.3.16, 2.3.3.3 | I6I11_13415 | -
2-isopropylmalate synthase | 3-Methyl-2-oxobutanoate + Acetyl-CoA + H2O => 3-Carboxy-3-hydroxy-4-methylpentanoate + CoA + H+ | default | 2.3.3.13 | I6I11_10155 | -
2-isopropylmalate hydratase | 2-Isopropylmaleate + H2O <=> 3-Carboxy-3-hydroxy-4-methylpentanoate | default | 4.2.1.33 | I6I11_01965 and I6I11_01970 | -
Serine O-acetyltransferase | Acetyl-CoA + L-Serine <=> O-Acetyl-L-serine + CoA | default | 2.3.1.30 | I6I11_06540 | -
Cysteine synthase | O-Acetyl-L-serine + Hydrogen sulfide => Acetate + L-Cysteine | default | 2.5.1.47, 2.5.1.65 | I6I11_06535 | -
Succinyl-CoA:acetate CoA transferase | Acetate + Succinyl-CoA <=> Acetyl-CoA + Succinate | default | 2.8.3.18 | I6I11_06610 | -
Succinyl-CoA synthetase (ADP-forming) | ATP + CoA + Succinate <=> ADP + Phosphate + Succinyl-CoA | default | 6.2.1.5 | I6I11_06610 or (I6I11_09225 and I6I11_09230) | -
O-succinylhomoserine lyase (L-cysteine) | L-Cysteine + O-Succinyl-L-homoserine => L-Cystathionine + H+ + Succinate | default | 2.5.1.48 | I6I11_06075 | -
Cystathionine b-lyase | L-Cystathionine + H2O => L-Homocysteine + Ammonium + Pyruvate | default | 4.4.1.8 | I6I11_05560 | -
Methionine synthase | 5-Methyltetrahydrofolate + L-Homocysteine => L-Methionine + 5,6,7,8-Tetrahydrofolate | default | 2.1.1.13 | I6I11_09295 | -
Phosphoribosylaminoimidazolecarboxamide formyltransferase | 10-Formyltetrahydrofolate + 5-Amino-1-(5-Phospho-D-ribosyl)imidazole-4-carboxamide <=> 5-Formamido-1-(5-phospho-D-ribosyl)imidazole-4-carboxamide + 5,6,7,8-Tetrahydrofolate | default | 2.1.2.3 | I6I11_13650 | -
IMP cyclohydrolase | H2O + IMP <=> 5-Formamido-1-(5-phospho-D-ribosyl)imidazole-4-carboxamide | default | 2.1.2.3, 3.5.4.10 | I6I11_13650 | -
Phosphoribosylglycinamide formyltransferase | 10-Formyltetrahydrofolate + N1-(5-Phospho-D-ribosyl)glycinamide <=> N2-Formyl-N1-(5-phospho-D-ribosyl)glycinamide + H+ + 5,6,7,8-Tetrahydrofolate | default | 2.1.2.2 | I6I11_07240 or I6I11_13645 | -
Glycine hydroxymethyltransferase, reversible | L-Serine + 5,6,7,8-Tetrahydrofolate <=> Glycine + H2O + 5,10-Methylenetetrahydrofolate | default | 2.1.2.1 | I6I11_00665 | -
Glycine Cleavage System | Glycine + NAD+ + 5,6,7,8-Tetrahydrofolate => CO2 + 5,10-Methylenetetrahydrofolate + NADH + Ammonium | default | 1.4.4.2, 1.8.1.4, 2.1.2.10 | I6I11_04880 or I6I11_04885 or I6I11_04890 or (I6I11_04880 and I6I11_04890) | -
Glycine cleavage system, cytosol | CO2 + 5,10-Methylenetetrahydrofolate + NADH + Ammonium => Glycine + NAD+ + 5,6,7,8-Tetrahydrofolate | default | 1.4.4.2, 1.8.1.4, 2.1.2.10 | I6I11_04885 | -
Phosphoribosylglycinamide synthase | ATP + Glycine + 5-Phospho-beta-D-ribosylamine <=> ADP + N1-(5-Phospho-D-ribosyl)glycinamide + H+ + Phosphate | default | 6.3.4.13 | I6I11_06755 | -
GAR transformylase-T | ATP + Formate + N1-(5-Phospho-D-ribosyl)glycinamide => ADP + N2-Formyl-N1-(5-phospho-D-ribosyl)glycinamide + H+ + Phosphate | default | 2.1.2.- | I6I11_07240 | -
3-methyl-2-oxobutanoate hydroxymethyltransferase | 3-Methyl-2-oxobutanoate + H2O + 5,10-Methylenetetrahydrofolate => 2-Dehydropantoate + 5,6,7,8-Tetrahydrofolate | default | 2.1.2.11 | I6I11_05855 | -
2-dehydropantoate 2-reductase | 2-Dehydropantoate + H+ + NADPH => NADP+ + (R)-Pantoate | default | 1.1.1.169 | I6I11_06975 | -
Pantothenate synthase | Beta-Alanine + ATP + (R)-Pantoate => AMP + H+ + (R)-Pantothenate + Diphosphate | default | 6.3.2.1 | I6I11_06980 or I6I11_05860 | -
5 methyltetrahydropteroyltriglutamate homocysteine S methyltransferase | L-Homocysteine + 5 Methyltetrahydropteroyltri L glutamate C25H36N8O12 => Tetrahydropteroyltri L glutamate C24H34N8O12 + L-Methionine | default | 2.1.1.14 | I6I11_09295 | -
Valine-pyruvate aminotransferase | 3-Methyl-2-oxobutanoate + L-Alanine <=> Pyruvate + L-Valine | default | 2.6.1.66 | I6I11_12095 | -
Valine transaminase | 2-Oxoglutarate + L-Valine <=> 3-Methyl-2-oxobutanoate + L-Glutamate | default | 2.6.1.42, 2.6.1.6 | I6I11_04855 | -
Tyrosine transaminase | 2-Oxoglutarate + L-Tyrosine <=> 3-(4-Hydroxyphenyl)pyruvate + L-Glutamate | default | 2.6.1.1, 2.6.1.5, 2.6.1.57, 2.6.1.9 | I6I11_07460 or I6I11_12095 or I6I11_12780 | -
Phosphoserine phosphatase (L-serine) | H2O + O-Phospho-L-serine => Phosphate + L-Serine | default | 3.1.3.3 | I6I11_02330 or (I6I11_09370 and I6I11_10915 and I6I11_06370) | -
L-serine deaminase | L-Serine => Ammonium + Pyruvate | default | 4.3.1.15, 4.3.1.17, 4.3.1.19 | I6I11_03135 or I6I11_03680 | -
Tryptophan synthase (indoleglycerol phosphate) | C'-(3-Indolyl)-glycerol 3-phosphate + L-Serine => Glyceraldehyde 3-phosphate + H2O + L-Tryptophan | default | 4.2.1.20 | I6I11_09010 or (I6I11_09010 and I6I11_09015) | -
Glyceraldehyde-3-phosphate dehydrogenase | Glyceraldehyde 3-phosphate + NAD+ + Phosphate <=> 3-Phospho-D-glyceroyl phosphate + H+ + NADH | default | 1.2.1.12, 1.2.1.59 | I6I11_00435 or I6I11_02190 | -
Phosphoglycerate kinase | 3-Phospho-D-glycerate + ATP <=> 3-Phospho-D-glyceroyl phosphate + ADP | default | 2.7.2.3 | I6I11_02195 | -
Transaldolase | Glyceraldehyde 3-phosphate + Sedoheptulose 7-phosphate <=> D-Erythrose 4-phosphate + D-Fructose 6-phosphate | default | 2.2.1.2 | I6I11_02225 | -
3-deoxy-D-arabino-heptulosonate 7-phosphate synthetase | D-Erythrose 4-phosphate + H2O + Phosphoenolpyruvate => 2-Dehydro-3-deoxy-D-arabino-heptonate 7-phosphate + Phosphate | default | 2.5.1.54 | I6I11_04755 | -
3-dehydroquinate synthase | 2-Dehydro-3-deoxy-D-arabino-heptonate 7-phosphate => 3-Dehydroquinate + Phosphate | default | 4.2.3.4 | I6I11_03015 | -
3-dehydroquinate dehydratase, irreversible | 3-Dehydroquinate => 3-Dehydroshikimate + H2O | default | 4.2.1.10 | I6I11_07300 or I6I11_03010 | -
Shikimate dehydrogenase | 3-Dehydroshikimate + H+ + NADPH <=> NADP+ + Shikimate | default | 1.1.1.25, 1.1.1.282 | I6I11_03035 | -
Shikimate kinase | ATP + Shikimate => ADP + H+ + Shikimate 5-phosphate | default | 2.7.1.71 | I6I11_03020 | -
3-phosphoshikimate 1-carboxyvinyltransferase | Phosphoenolpyruvate + Shikimate 5-phosphate <=> 5-O-(1-Carboxyvinyl)-3-phosphoshikimate + Phosphate | default | 2.5.1.19 | I6I11_13055 | -
Chorismate synthase | 5-O-(1-Carboxyvinyl)-3-phosphoshikimate => Chorismate + Phosphate | default | 4.2.3.5 | I6I11_03025 | -
Anthranilate synthase | Chorismate + L-Glutamine => Anthranilate + L-Glutamate + H+ + Pyruvate | default | 4.1.3.27 | I6I11_08995 or (I6I11_08990 and I6I11_08995) or (I6I11_08990 and I6I11_09000) | -
Anthranilate phosphoribosyltransferase | Anthranilate + 5-Phospho-alpha-D-ribose 1-diphosphate => Diphosphate + N-(5-Phospho-D-ribosyl)anthranilate | default | 2.4.2.18 | I6I11_08995 or I6I11_09000 | -
Phosphoribosylanthranilate isomerase (irreversible) | N-(5-Phospho-D-ribosyl)anthranilate => 1-(2-Carboxyphenylamino)-1-deoxy-D-ribulose 5-phosphate | default | 5.3.1.24 | I6I11_09005 or I6I11_04450 | -
Indole-3-glycerol-phosphate synthase | 1-(2-Carboxyphenylamino)-1-deoxy-D-ribulose 5-phosphate + H+ => C'-(3-Indolyl)-glycerol 3-phosphate + CO2 + H2O | default | 4.1.1.48 | I6I11_08995 or I6I11_09005 or I6I11_04425 | -
Tryptophan synthase (indoleglycerol phosphate) | C'-(3-Indolyl)-glycerol 3-phosphate => Glyceraldehyde 3-phosphate + Indole | default | 4.1.2.8, 4.2.1.20 | I6I11_09010 or (I6I11_09010 and I6I11_09015) | -
Transketolase | D-Erythrose 4-phosphate + D-Xylulose 5-phosphate <=> D-Fructose 6-phosphate + Glyceraldehyde 3-phosphate | default | 2.2.1.1 | I6I11_02230 | -
Mannose-6-phosphate isomerase | D-Mannose 6-phosphate <=> D-Fructose 6-phosphate | default | 5.3.1.8 | I6I11_12980 | -
Triose-phosphate isomerase | Dihydroxyacetone phosphate <=> Glyceraldehyde 3-phosphate | default | 5.3.1.1 | I6I11_02200 | -
Tryptophan synthase (indole) | Indole + L-Serine => H2O + L-Tryptophan | default | 4.2.1.122, 4.2.1.20 | I6I11_09010 or (I6I11_09010 and I6I11_09015) | -
Chorismate mutase | Chorismate => Prephenate | default | 5.4.99.5 | I6I11_13600 | -
Prephenate dehydrogenase | NAD+ + Prephenate => 3-(4-Hydroxyphenyl)pyruvate + CO2 + NADH | default | 1.3.1.12 | I6I11_09965 | -
Prephenate dehydratase | H+ + Prephenate => CO2 + H2O + Phenylpyruvate | default | 4.2.1.51, 4.2.1.91 | I6I11_08200 | -

Subsystem: Biosynthesis of secondary metabolites